semapimod
Rattus norvegicus, Comparative Toxicogenomics Database, MeSH C097256

Semapimod results in decreased expression of protein:
- Bad, Bax, Hmgb1, Nos2, Ptgs2 (PMID 15947118)
